SLC45 family of putative sugar transporters
Class: transporter

Members:
- Proton-associated sugar transporter A: SLC45A1 (solute carrier family 45 member 1)
- Membrane-associated transporter protein: SLC45A2 (solute carrier family 45 member 2)
- Solute carrier family 45 member 3: SLC45A3 (solute carrier family 45 member 3)
- Solute carrier family 45 member 4: SLC45A4 (solute carrier family 45 member 4)